Relations between molecules in a Homo sapiens pathway from PathBank.
These relations were computed from reaction records, so a cited paper may support only one of the underlying steps.

AHCY catalyses a step that precedes the step catalysed by BHMT [PMID 2596825, 8798461, 9281325, 9586999, 12590576, 18457970 and 1 more]; CBS [PMID 681363, 1711890, 6456763, 7305945, 9586999, 10052942 and 4 more]; MTR [PMID 2407589, 2596825, 8968736, 8968737, 9013615, 9586999 and 3 more].
AMD1 catalyses a step that precedes the step catalysed by SRM [PMID 2069720, 2460457, 8343131, 10029540, 11583147].
BHMT catalyses a step that precedes the step catalysed by CBS, IL4I1, MTR; MARS1 [PMID 8798461, 11714285, 18457970]; MAT2A, MAT2B [PMID 8798461, 9175157, 9281325, 10514445, 10644686, 12163696 and 1 more].
CBS catalyses a step that precedes the step catalysed by BHMT; CTH [PMID 681363, 6456763, 10052942, 10212249, 11524006, 19261609 and 1 more].
Each of MAT2A, MAT2B catalyses a step that precedes the step catalysed by AMD1 [PMID 2460457, 9175157, 10029540, 10514445, 10644686, 11583147 and 1 more].
MTAP catalyses a step that precedes the step catalysed by IL4I1, MARS1, MAT2A, MAT2B.
MTFMT catalyses a step that precedes the step catalysed by SHMT1.
MTHFR catalyses a step that precedes the step catalysed by MTR [PMID 2383427, 2407589, 9013615, 11929966, 29891918].
MTR catalyses a step that precedes the step catalysed by IL4I1; MARS1 [PMID 2407589, 8968737, 9013615, 10978155, 11714285]; MAT2A, MAT2B [PMID 2407589, 8968736, 8968737, 9013615, 9175157, 10514445 and 3 more]; SHMT1 [PMID 2407589, 8505317, 8611185, 8968736, 9013615, 9038835].
SHMT1 catalyses a step that precedes the step catalysed by CBS [PMID 681363, 8505317, 19531479]; MAT2A, MAT2B; MTHFR [PMID 2383427, 7726158, 8505317, 9753690, 11929966, 29891918].
SRM catalyses a step that precedes the step catalysed by MTAP [PMID 2069720, 2543672, 2730590, 3091600, 6785752, 8343131 and 3 more].
acceptor is consumed under control of CHDH [PMID 23906661].
choline is consumed under control of CHDH [PMID 12951056, 14429690, 15321791, 23906661].
water is consumed under control of MAT2A, MAT2B.
S-adenosyl-L-methionine is consumed under control of AMD1 [PMID 2460457]; DNMT1 [PMID 1594447].
ATP is consumed under control of MARS1, MAT2A, MAT2B.
glycine is consumed under control of DNMT1.
Each of S-adenosylmethioninamine, putrescine is consumed under control of SRM.
Each of (6R)-5,10-methylenetetrahydrofolate(2-), NADH is consumed under control of MTHFR.
10-formyltetrahydrofolic acid is consumed under control of MTFMT.
5-methyltetrahydrofolic acid is consumed under control of MTR [PMID 8968736, 9013615].
L-homoserine is consumed under control of CBS.
L-methionine is consumed under control of IL4I1, MARS1, MAT2A, MAT2B, MSRB2, MSRB3.
S-adenosyl-L-homocysteine is consumed under control of AHCY [PMID 2596825, 12590576, 26974671].
L-serine is consumed under control of CBS; SHMT1 [PMID 8505317, 8611185, 9038835].
homocysteine is consumed under control of BHMT, CBS; MTR [PMID 20532609].
L-cystathionine is consumed under control of BHMT; CTH [PMID 10212249, 10727430, 15189131, 19261609].
5'-S-methyl-5'-thioadenosine is consumed under control of MTAP [PMID 2543672, 3091600, 6785752, 8687427, 16000004, 22464254].
glycine betaine is consumed under control of BHMT [PMID 8798461, 9281325, 18230605, 18457970, 23665415].
phosphate(3-) is consumed under control of MTAP.
5,6,7,8-tetrahydrofolic acid is consumed under control of SHMT1.
Each of acceptor, choline is used to produce electron donor, glycine betaine.
water is used to produce S-adenosyl-L-methionine, diphosphate(4-), phosphate(3-).
S-adenosyl-L-methionine is used to produce sarcosine [PMID 10843803, 11810299]; S-adenosylmethioninamine; S-adenosyl-L-homocysteine [PMID 1528988, 1594447, 1847521, 1965190, 2001229, 2403362 and 29 more].
ATP is used to produce S-adenosyl-L-methionine, adenosine 5'-monophosphate, diphosphate(4-), phosphate(3-).
glycine is used to produce S-adenosyl-L-homocysteine, sarcosine [PMID 10843803, 11810299].
Each of S-adenosylmethioninamine, putrescine is used to produce 5'-S-methyl-5'-thioadenosine, spermidine.
(6R)-5,10-methylenetetrahydrofolate(2-) is used to produce 5-methyltetrahydrofolic acid [PMID 1119805, 2383427]; NAD(+).
10-formyltetrahydrofolic acid is used to produce 5,6,7,8-tetrahydrofolic acid.
5-methyltetrahydrofolic acid is used to produce L-methionine [PMID 8968736, 9013615]; 5,6,7,8-tetrahydrofolic acid.
L-homoserine is used to produce L-cystathionine.
L-methionine is used to produce 4-methylthio-2-oxobutanoic acid, S-adenosyl-L-methionine, ammonia, diphosphate(4-), hydrogen peroxide, methionine S-oxide, phosphate(3-); adenosine 5'-monophosphate [PMID 911815, 1874447, 1998498, 2176490, 2785919, 3170595 and 23 more].
S-adenosyl-L-homocysteine is used to produce adenosine [PMID 2596825, 12590576]; homocysteine.
NADH is used to produce 5-methyltetrahydrofolic acid, NAD(+).
L-serine is used to produce water; (6R)-5,10-methylenetetrahydrofolate(2-), glycine [PMID 8505317, 8611185, 9038835]; L-cystathionine [PMID 681363, 9790750].
homocysteine is used to produce 5,6,7,8-tetrahydrofolic acid, L-cystathionine, L-methionine, N,N-dimethylglycine, water.
L-cystathionine is used to produce homocysteine; L-cysteine [PMID 10727430, 15189131]; 2-oxobutanoic acid [PMID 10212249, 19261609].
Each of 5'-S-methyl-5'-thioadenosine, phosphate(3-) is used to produce L-methionine, S-methyl-5-thio-alpha-D-ribose 1-phosphate.
glycine betaine is used to produce L-methionine, N,N-dimethylglycine [PMID 9281325].
5,6,7,8-tetrahydrofolic acid is used to produce (6R)-5,10-methylenetetrahydrofolate(2-), glycine.
AHCY controls production of adenosine [PMID 1711890, 2596825, 7305945, 9586999, 12590576, 18769049]; homocysteine [PMID 18487201].
AMD1 controls production of S-adenosylmethioninamine.
BHMT controls production of L-methionine, N,N-dimethylglycine [PMID 9281325]; homocysteine.
CBS controls production of water; L-cystathionine [PMID 10052942, 11524006].
CHDH controls production of electron donor, glycine betaine.
CTH controls production of L-cysteine [PMID 10727430, 15189131]; 2-oxobutanoic acid [PMID 6456763, 10212249, 11578145, 16037612, 16444005, 19261609].
DNMT1 controls production of sarcosine; S-adenosyl-L-homocysteine [PMID 1594447].
IL4I1 controls production of ammonia, hydrogen peroxide [PMID 17356132]; 4-methylthio-2-oxobutanoic acid.
MARS1 controls production of adenosine 5'-monophosphate, diphosphate(4-).
Each of MAT2A, MAT2B controls production of S-adenosyl-L-methionine, diphosphate(4-), phosphate(3-).
Each of MSRB2, MSRB3 controls production of methionine S-oxide.
MTAP controls production of L-methionine, S-methyl-5-thio-alpha-D-ribose 1-phosphate.
MTFMT controls production of 5,6,7,8-tetrahydrofolic acid.
MTHFR controls production of 5-methyltetrahydrofolic acid [PMID 7647779, 9719624]; NAD(+).
MTR controls production of L-methionine [PMID 8968736, 9013615]; 5,6,7,8-tetrahydrofolic acid.
SHMT1 controls production of glycine [PMID 627563, 8505317, 8611185, 9038835]; (6R)-5,10-methylenetetrahydrofolate(2-) [PMID 8505317, 8611185, 9038835].
SRM controls production of spermidine; 5'-S-methyl-5'-thioadenosine [PMID 2069720, 2730590, 8343131].
acceptor reacts with choline.
water reacts with ATP, L-methionine.
S-adenosyl-L-methionine reacts with glycine [PMID 10843803, 11810299].
ATP reacts with L-methionine.
S-adenosylmethioninamine reacts with putrescine.
(6R)-5,10-methylenetetrahydrofolate(2-) reacts with NADH.
5-methyltetrahydrofolic acid reacts with homocysteine.
L-homoserine reacts with L-serine.
L-serine reacts with 5,6,7,8-tetrahydrofolic acid, homocysteine.
homocysteine reacts with glycine betaine.
5'-S-methyl-5'-thioadenosine reacts with phosphate(3-).
Found in complexes with one another: MAT2A, MAT2B [PMID 14681455, 25075345].

Genes (19): AHCY, AMD1, BHMT, CBS, CHDH, CTH, DNMT1, IL4I1, MARS1, MAT2A, MAT2B, MSRB2, MSRB3, MTAP, MTFMT, MTHFR, MTR, SHMT1, SRM
Small molecules (37): (6R)-5,10-methylenetetrahydrofolate(2-); 10-formyltetrahydrofolic acid; 2-oxobutanoic acid; 4-methylthio-2-oxobutanoic acid; 5'-S-methyl-5'-thioadenosine; 5,6,7,8-tetrahydrofolic acid; 5-methyltetrahydrofolic acid; ATP; L-cystathionine; L-cysteine; L-homoserine; L-methionine; L-serine; N,N-dimethylglycine; NAD(+); NADH; S-adenosyl-L-homocysteine; S-adenosyl-L-methionine; S-adenosylmethioninamine; S-methyl-5-thio-alpha-D-ribose 1-phosphate; acceptor; adenosine; adenosine 5'-monophosphate; ammonia; choline; diphosphate(4-); electron donor; glycine; glycine betaine; homocysteine; hydrogen peroxide; methionine S-oxide; phosphate(3-); putrescine; sarcosine; spermidine; water

Pathway: Methionine Adenosyltransferase Deficiency